Adenosylcobalamin biosynthesis in Yersinia pestis (strain Pestoides F)

Class: Cofactor biosynthesis

Sub-pathway: precorrin-2 from uroporphyrinogen III
Step 1 of 1: Siroheme synthase 1, gene cysG1 (YPDSF_0085), UniProt A4TGU8, EC 2.1.1.107, 1.3.1.76, 4.99.1.4
  uroporphyrinogen III + 2 S-adenosyl-L-methionine = precorrin-2 + 2 S-adenosyl-L-homocysteine + H(+) [RHEA:32459]
  precorrin-2 + NAD(+) = sirohydrochlorin + NADH + 2 H(+) [RHEA:15613]
  siroheme + 2 H(+) = sirohydrochlorin + Fe(2+) [RHEA:24360]
  Evidence for the pathway: by sequence model
Step 1 of 1: Siroheme synthase 2, gene cysG2 (YPDSF_2993), UniProt A4TPZ1, EC 2.1.1.107, 1.3.1.76, 4.99.1.4
  uroporphyrinogen III + 2 S-adenosyl-L-methionine = precorrin-2 + 2 S-adenosyl-L-homocysteine + H(+) [RHEA:32459]
  precorrin-2 + NAD(+) = sirohydrochlorin + NADH + 2 H(+) [RHEA:15613]
  siroheme + 2 H(+) = sirohydrochlorin + Fe(2+) [RHEA:24360]
  Evidence for the pathway: by sequence model

Sub-pathway: sirohydrochlorin from precorrin-2
Step 1 of 1: Siroheme synthase 1, gene cysG1 (YPDSF_0085), UniProt A4TGU8, EC 2.1.1.107, 1.3.1.76, 4.99.1.4
  uroporphyrinogen III + 2 S-adenosyl-L-methionine = precorrin-2 + 2 S-adenosyl-L-homocysteine + H(+) [RHEA:32459]
  precorrin-2 + NAD(+) = sirohydrochlorin + NADH + 2 H(+) [RHEA:15613]
  siroheme + 2 H(+) = sirohydrochlorin + Fe(2+) [RHEA:24360]
  Evidence for the pathway: by sequence model
Step 1 of 1: Siroheme synthase 2, gene cysG2 (YPDSF_2993), UniProt A4TPZ1, EC 2.1.1.107, 1.3.1.76, 4.99.1.4
  uroporphyrinogen III + 2 S-adenosyl-L-methionine = precorrin-2 + 2 S-adenosyl-L-homocysteine + H(+) [RHEA:32459]
  precorrin-2 + NAD(+) = sirohydrochlorin + NADH + 2 H(+) [RHEA:15613]
  siroheme + 2 H(+) = sirohydrochlorin + Fe(2+) [RHEA:24360]
  Function: Multifunctional enzyme that catalyzes the SAM-dependent methylations of uroporphyrinogen III at position C-2 and C-7 to form precorrin-2 via precorrin-1. Then it catalyzes the NAD-dependent ring dehydrogenation of precorrin-2 to yield sirohydrochlorin. Finally, it catalyzes the ferrochelation of sirohydrochlorin to yield siroheme.
  Evidence for the pathway: by sequence model
